Reaction: codeine:NADP+ oxidoreductase
KEGG reaction R05124

## Equation
Codeine + NADP+ <=> Codeinone + NADPH + H+

## Compounds
* NADPH (C00005, C21H30N7O17P3)
* NADP+ (C00006, C21H29N7O17P3)
* H+ (C00080, H)
* Codeinone (C06171, C18H19NO3)
* Codeine (C06174, C18H21NO3)

## Substrate-product pairs
* NADPH / NADP+ (RC00001)
* Codeinone / Codeine (RC00206)

## Pathways
* Isoquinoline alkaloid biosynthesis (map00950)
* Metabolic pathways (map01100)
* Biosynthesis of secondary metabolites (map01110)

## Enzymes
* codeinone reductase (NADPH) (EC 1.1.1.247)

## Orthologs
* codeinone reductase (COR1, K13394)

## Cross-references
* RHEA: 19212
